# 2-Aminoethylphosphonate <=> N-Monomethyl-2-aminoethylphosphonate
KEGG reaction R04250

## Equation
2-Aminoethylphosphonate <=> N-Monomethyl-2-aminoethylphosphonate

## Compounds
  2-Aminoethylphosphonate (C03557, C2H8NO3P)
  N-Monomethyl-2-aminoethylphosphonate (C05679, C3H10NO3P)

## Substrate-product pairs
  2-Aminoethylphosphonate / N-Monomethyl-2-aminoethylphosphonate (RC00060)

## Pathways
  Phosphonate and phosphinate metabolism (map00440)
  Metabolic pathways (map01100)

## Comment
  incomplete reaction
